Complex: Collagen type IX trimer
Organism: Gallus gallus
Complex Portal accession: CPX-4104
Also called: Type IX collagen
Assembly: Heterotrimer.

Nonfibrillar collagen (FACIT) that associate to form a structure that links glycosaminoglycans to type II collagen fibrils. The molecules contain three functional regions. One region comprises one or two triple helical domains and serves for the interaction and adhesion of these molecules to the fibrils. A second region, comprising another triple helical domain, serves as a rigid arm that projects out of the fibril and a third region, which does not include triple helices and may serve for interaction with other matrix elements or with cells. The various triple helical domains are separated by short nontriple helical domains (NC domains). Type IX collagen is found in ECMs containing type II collagen as their main fibril-forming structure, such as hyaline cartilage and the vitreous body of the eye.

Properties: Triple-helices consisting of about 1000 amino acids per chain forming a coiled coil structure. Each polypeptide forms a left-handed helix in which every third residue, glycine, comes into the centre of the superhelix.

Gene Ontology: collagen type IX trimer (GO:0005594); zinc ion binding (GO:0008270); extracellular matrix structural constituent conferring tensile strength (GO:0030020)

Components:
1. COL9A1 (Collagen alpha-1(IX) chain, UniProt P12106), 1 copy
2. COL9A2 (Collagen alpha-2(IX) chain, UniProt P12108), 1 copy
3. COL9A3 (Collagen alpha-3(IX) chain, UniProt P32017), 1 copy

Evidence: biological system reconstruction evidence based on inference from background scientific knowledge used in manual assertion (ECO:0005547)
References: PMID 1916105, PMID 17876790